MNXR109102: dihydromacarpine:oxygen oxidoreductase

Reaction: H(+) + dihydromacarpine + O2 = macarpine + H2O2
Mass and charge balanced.
EC numbers: 1.5.3.12 (dihydrobenzophenanthridine oxidase)

The same reaction in each source database:
- KEGG R04768 (dihydromacarpine:oxygen oxidoreductase): Dihydromacarpine + Oxygen + H+ <=> Macarpine + Hydrogen peroxide
- MetaCyc RXN-8183: H+ + dihydromacarpine + dioxygen => macarpine + hydrogen peroxide
- Rhea 11288: dihydromacarpine + O2 + H(+) = macarpine + H2O2
- ModelSEED rxn03261 (dihydromacarpine:oxygen oxidoreductase; Dihydromacarpine:oxygen oxidoreductase; R04768; dihydrobenzophenanthridine oxidase; dihydrobenzophenanthridine:oxygen oxidoreductase): O2 + H+ + Dihydromacarpine = H2O2 + Macarpine
